Operon: sibC
Species: Escherichia coli K-12 MG1655
Database: RegulonDB 14.5
Location: 3056851-3056991, forward strand
Promoter sequences: the transcription start is the capital letter

Genes in order:
1. sibC (b4446): small regulatory RNA antitoxin SibC

Transcription units:
- sibC, from promoter sibCp, start 0 from sibC, sequence ggcgatacacccgcatcgccctgattgacatcgttgattctttgacctaatttagtgagtAagggtaagggaggattgctc; ends at a mapped terminator. Strong evidence, PMID 18710431.
